EC 2.3.1.236: 5-methylnaphthoic acid synthase

Class: Transferases (EC 2.-.-.-) > Acyltransferases (EC 2.3.-.-) > Transferring groups other than amino-acyl groups (EC 2.3.1.-)
Reaction catalysed:
- 5 malonyl-CoA + acetyl-CoA + 3 NADPH + 7 H(+) = 5-methyl-1-naphthoate + 5 CO2 + 3 NADP(+) + 6 CoA + 4 H2O
Rhea reactions: 5 malonyl-CoA + acetyl-CoA + 3 NADPH + 7 H(+) = 5-methyl-1-naphthoate + 5 CO2 + 3 NADP(+) + 6 CoA + 4 H2O (RHEA:42836)
Comments:
- A multi-domain polyketide synthase involved in the synthesis of azinomycin B in the bacterium Streptomyces griseofuscus.
Pathways recorded on its proteins:
- Antibiotic biosynthesis (1)

Swiss-Prot proteins (1 in 1 organisms):
- Streptomyces sahachiroi: aziB (B4XYB8)
